Pathway: XMP biosynthesis via de novo pathway
Organism: Xenopus tropicalis (Western clawed frog) (Silurana tropicalis)

Class: Purine metabolism

Sub-pathway: XMP from IMP
Step 1 of 1: Inosine-5'-monophosphate dehydrogenase 1, gene impdh1, UniProt F6S675, EC 1.1.1.205
  IMP + NAD(+) + H2O = XMP + NADH + H(+) [RHEA:11708]
  Cofactors: K(+)
  Regulation: Mycophenolic acid (MPA) is a non-competitive inhibitor that prevents formation of the closed enzyme conformation by binding to the same site as the amobile flap. In contrast, mizoribine monophosphate (MZP) is a competitive inhibitor that induces the closed conformation. MPA is a potent inhibitor of mammalian IMPDHs but a poor inhibitor of the bacterial enzymes. MZP is a more potent inhibitor of bacterial IMPDH.
  Location: Cytoplasm. Nucleus
  Function: Catalyzes the conversion of inosine 5'-phosphate (IMP) to xanthosine 5'-phosphate (XMP), the first committed and rate-limiting step in the de novo synthesis of guanine nucleotides, and therefore plays an important role in the regulation of cell growth.
  Evidence for the pathway: by sequence model
Step 1 of 1: Inosine-5'-monophosphate dehydrogenase 2, gene impdh2, UniProt F7CYY5, EC 1.1.1.205
  IMP + NAD(+) + H2O = XMP + NADH + H(+) [RHEA:11708]
  Cofactors: K(+)
  Regulation: Mycophenolic acid (MPA) is a non-competitive inhibitor that prevents formation of the closed enzyme conformation by binding to the same site as the amobile flap. In contrast, mizoribine monophosphate (MZP) is a competitive inhibitor that induces the closed conformation. MPA is a potent inhibitor of mammalian IMPDHs but a poor inhibitor of the bacterial enzymes. MZP is a more potent inhibitor of bacterial IMPDH.
  Location: Cytoplasm. Nucleus. Cytoplasm, cytosol
  Function: Catalyzes the conversion of inosine 5'-phosphate (IMP) to xanthosine 5'-phosphate (XMP), the first committed and rate-limiting step in the de novo synthesis of guanine nucleotides, and therefore plays an important role in the regulation of cell growth.
  Evidence for the pathway: by similarity
